Organism: Homo sapiens

Complexes listed under this subunit:
1. [this subunit] x3 [PDB; PDB:6oyb, PDB:1ca7, PDB:5j7p, PDB:3hof, PDB:7e49, PDB:6oy8, PDB:3jtu, PDB:9jj0]

Subunit: MIF